# Glutaredoxin-2, mitochondrial (GRX2, YDR513W, UniProt P17695); also called Glutathione-dependent oxidoreductase 2, Thioltransferase

Organism: Saccharomyces cerevisiae S288C
EC: 1.11.1.9, 2.5.1.18
Location: Cytoplasm. Mitochondrion.
General function: Involved in electron carrier activity
Specific function: Multifunctional enzyme with glutathione-dependent oxidoreductase, glutathione peroxidase and glutathione S- transferase (GST) activity. The disulfide bond functions as an electron carrier in the glutathione-dependent synthesis of deoxyribonucleotides by the enzyme ribonucleotide reductase. In addition, it is also involved in reducing cytosolic protein- and non-protein-disulfides in a coupled system with glutathione reductase. Required for resistance to reactive oxygen species (ROS) by directly reducing hydroperoxides and for the detoxification of ROS-mediated damage

## Reactions
Hydrogen peroxide + Glutathione <=> water + Oxidized glutathione

## Metabolites
Oxidized glutathione; Glutathione; NADPH; NADP; glutathione disulfide; hydron; Hydrogen peroxide; water

## Gene Ontology
Function: electron carrier activity; oxidoreductase activity, acting on a sulfur group of donors; disulfide oxidoreductase activity; protein disulfide oxidoreductase activity; catalytic activity; oxidoreductase activity
Process: cellular process; cellular homeostasis; cell redox homeostasis

## References
PMID 1530649, PMID 9169867, PMID 17322287, PMID 2189409, PMID 9571241, PMID 10786615, PMID 11958675, PMID 11875065, PMID 12684511, PMID 14562106, PMID 18407956